2-amino-6-boronohexanoic acid
Rattus norvegicus, Comparative Toxicogenomics Database, MeSH C121228

2-amino-6-boronohexanoic acid binds to protein:
- Arg1 (PMID 21728378)

Interactions in context:
- 2-amino-6-boronohexanoic acid binds to and results in decreased activity of ARG1 protein (PMID 15248756)
- 2-amino-6-boronohexanoic acid metabolite binds to and results in decreased activity of ARG1 protein (PMID 15248756)

Effects on cell and tissue processes:
- 2-amino-6-boronohexanoic acid inhibits the reaction [AGT protein results in increased cell population proliferation], in Aorta, Myocytes, Smooth Muscle (PMID 25807386)
